Organism: Caenorhabditis elegans
Assembly: Heterooctamer

Components:
- gyg-1 (Glycogenin-1, UniProt H2KYQ5), 4 copies
- gsy-1 (Glycogen [starch] synthase, UniProt Q9U2D9), 4 copies

EC: 2.4.1.11
PDB structures: 4qlb
Evidence: physical interaction evidence used in manual assertion (ECO:0000353); intact:EBI-2418496
References: PMID 24982189, PMID 33996916

Complex: Glycogen synthase-glycogenin complex
Complex Portal accession: CPX-3523
Also called: GS-GN; GYG-GYS complex; CeGS-CeGN complex

Glycogen synthase complex which extends the oligosaccharide chain formed by homodimeric glycogenin (gyg-1) glycosyltransferase. gyg-1 initiates glucose polymerization by catalyzing the formation of a short alpha (1,4)-glucosyl chain which it covalently attaches via auto-glucosylation to form a glucose 1-O-tyrosyl linkage to Tyr-194 This primer glucose chain of 8-12 residues is then further elongated by the GYG-GYS complex, successive adding alpha-1,4-linked glucose residues to the nonreducing end of the polysaccharide chain, using UDP-glucose as the sugar donor with the release of UDP after which, gyg-1 and gsy-1 dissociate.

Properties: gsy-1 forms a dimer of dimers with two major interfaces, both a a tetrameric and a dimeric regulatory interface. A molecule of GYG1 binds to each corner of the gsy-1 homotetramer. The activity of gsy-1 is regulated posttranslationally by two mechanisms: activation by the effector Glucose-6-phosphate and inhibition by reversible phosphorylation at its N and C termini. Phosphorylations of specific residues are sensed by different arginine clusters, locking the gsy-11 tetramer in an inhibited state via intersubunit interactions. Glucose-6-phosphate promotes a conformational change by disrupting these interactions and increases the flexibility of gsy-1, which then becomes catalytically competent when the sugar donor UDP-glucose binds.

Gene Ontology: cytoplasm (GO:0005737); transferase activity, transferring glycosyl groups (GO:0016757); glycogen biosynthetic process (GO:0005978); glycogen (starch) synthase activity (GO:0004373)